Curated chemical-gene interactions, Comparative Toxicogenomics Database
Organism: Oncorhynchus mykiss

The compound binds to protein:
- ESR1 (PMID 11162928)

Compound: Coumestrol (MeSH D003375)
